N-chlorophenylalanine
Rattus norvegicus, Comparative Toxicogenomics Database, MeSH C454659

Interactions in context:
- N-chlorophenylalanine inhibits the reaction [Fenfluramine results in increased expression of FOS protein] (PMID 9452197)
